# 3-hydroxymethylcephem carbamoyltransferase
EC 2.1.3.7
Class: Transferases > Transferring one-carbon groups > Carboxy- and carbamoyltransferases
Systematic name: carbamoyl-phosphate:3-hydroxymethylceph-3-em-4-carboxylate carbamoyltransferase

Reaction
* carbamoyl phosphate + a 3-hydroxymethylceph-3-em-4-carboxylate = phosphate + a 3-carbamoyloxymethylcephem

Reactions in KEGG
* Carbamoyl phosphate + 3-Hydroxymethyl ceph-3-em-4-carboxylate <=> Orthophosphate + 3-Carbamoyloxymethylcephem (R04281)
* Deacetylcephalosporin C + Carbamoyl phosphate <=> O-Carbamoyl-deacetylcephalosporin C + Orthophosphate (R05230)

Substrates
* carbamoyl phosphate; 3-hydroxymethylceph-3-em-4-carboxylate

Products
* phosphate; 3-carbamoyloxymethylcephem

Pathways
* Penicillin and cephalosporin biosynthesis (map00311)
* Metabolic pathways (map01100)
* Biosynthesis of secondary metabolites (map01110)

Comment
* Acts on a wide range of 3-hydroxymethylcephems (a subclass of the cephalosporin antibiotics). Activated by ATP.

Orthologs
* hydroxymethyl cephem carbamoyltransferase (cmcH, K04128)

History
* EC 2.1.3.7 created 1983

References
* Brewer SJ et al. An adenosine triphosphate-dependent carbamoylphosphate--3-hydroxymethylcephem O-carbamoyltransferase from Streptomyces clavuligerus. Biochem J 185:555-64 (1980) PMID:6248024
